One subsystem of iEC1344_C, a genome-scale metabolic model of Escherichia coli C: 27 reactions and 9 genes.
The model file names no subsystems; reactions are grouped by the subsystem or pathway that their identifiers have in BiGG, VMH, KEGG or MetaCyc, so a group may be only a fragment of its pathway.

- Periplasmic protein disulfide isomerase I (reduced) [periplasm] + Ubiquinone-8 [cytosol] => Periplasmic protein disulfide isomerase I (oxidized) [periplasm] + Ubiquinol-8 [cytosol]. DsbA protein reoxidation reaction (aerobic), encoded by DsbA and DsbB. MetaNetX MNXR97791.
- Periplasmic protein disulfide isomerase I (reduced) [periplasm] + Menaquinone 8 [cytosol] => Periplasmic protein disulfide isomerase I (oxidized) [periplasm] + Menaquinol 8 [cytosol]. DsbA protein reoxidation reaction (anaerobic), encoded by DsbA and DsbB. MetaNetX MNXR97792.
- Phenylacetic acid [periplasm] => Phenylacetic acid [cytosol]. Phenylacetic acid transport, no gene assigned.
- 3 Nitrotyramine [extracellular space] <=> 3 Nitrotyramine [periplasm]. 3 Nitrotyramine transport via diffusion  extracellular to periplasm, no gene assigned.
- 4 Hydroxy 3 Nitro Phenylacetaldehyde [periplasm] => 4 Hydroxy 3 Nitro Phenylacetaldehyde [cytosol]. 4 hydroxy 3 nitrophenylacetaldehyde reversible transport via proton symport  periplasm, no gene assigned.
- 4-Hydroxyphenylacetaldehyde [periplasm] => 4-Hydroxyphenylacetaldehyde [cytosol]. 4 hydroxyphenylacetaldehyde transport, no gene assigned.
- 3,4-Dihydroxyphenylacetaldehyde [periplasm] => 3,4-Dihydroxyphenylacetaldehyde [cytosol]. 3 4 dihydroxyphenylacetaldehyde transport, no gene assigned.
- 2,3,2'3'-Tetrakis(beta-hydroxymyristoyl)-D-glucosaminyl-1,6-beta-D-glucosamine 1,4'-bisphosphate [cytosol] => 2,3,2'3'-Tetrakis(beta-hydroxymyristoyl)-D-glucosaminyl-1,6-beta-D-glucosamine 1,4'-bisphosphate [periplasm]. lipid IVa transport, encoded by YhjD or MsbA.
- 2 3 2'3' Tetrakis beta hydroxymyristoyl D glucosaminyl 1 6 beta D glucosamine 1 4' bisphosphate [periplasm] => Periplasmic lipid A binding protein [periplasm] + 2,3,2'3'-Tetrakis(beta-hydroxymyristoyl)-D-glucosaminyl-1,6-beta-D-glucosamine 1,4'-bisphosphate [extracellular space]. Lipid IVa transport via vector periplasm to extracellular, encoded by LptD and LptE.
- 1' 4' bisphosphoethanolamin lipidIVa [periplasm] => 1' 4' bisphosphoethanolamin lipidIVa [extracellular space] + Periplasmic lipid A binding protein [periplasm]. diphosphoethanolamine lipid IVa transport via vector periplasm to extracellular, encoded by LptD and LptE.
- 2 3 2'3' Tetrakis beta hydroxymyristoyl D glucosaminyl 1 6 beta D glucosamine 1 4' bisphosphate [periplasm] => Periplasmic lipid A binding protein [periplasm] + 2 3 2'3' Tetrakis beta hydroxymyristoyl D glucosaminyl 1 6 beta D glucosamine 1 4' bisphosphate [extracellular space]. Lipid IVa core transport via vector periplasm to extracellular, encoded by LptD and LptE.
- ATP [cytosol] + H2O [cytosol] + KDO 2 lipid A [cytosol] => ADP [cytosol] + H+ [cytosol] + KDO 2 lipid A [periplasm] + Phosphate [cytosol]. lipidA  A Structure  transport via ABC system  periplasm, encoded by MsbA.
- ATP [cytosol] + H2O [cytosol] + KDO 2 lipid A with laurate [cytosol] => ADP [cytosol] + H+ [cytosol] + KDO 2 lipid A with laurate [periplasm] + Phosphate [cytosol]. lipidA  B Structure  transport via ABC system  periplasm, encoded by MsbA.
- KDO 2 lipid A [periplasm] => Periplasmic lipid A binding protein [periplasm] + KDO(2)-lipid (A) [extracellular space]. Lipid A transport via vector periplasm to extracellular, encoded by LptD and LptE.
- Phosphoethanolamine KDO 2 lipid A [periplasm] => Periplasmic lipid A binding protein [periplasm] + Phosphoethanolamine KDO(2)-lipid (A) [extracellular space]. phosphoethanolamine Lipid A transport via vector periplasm to extracellular, encoded by LptD and LptE.
- ATP [cytosol] + Core oligosaccharide lipid A with laurate [cytosol] + H2O [cytosol] => ADP [cytosol] + Core oligosaccharide lipid A with laurate [periplasm] + H+ [cytosol] + Phosphate [cytosol]. core oligosaccharide lipid A transport via ABC system periplasm, encoded by MsbA.
- Core oligosaccharide lipid A with abundances [periplasm] => Periplasmic lipid A binding protein [periplasm] + Core oligosaccharide lipid A [extracellular space]. core oligosaccharide lipid A transport via vector  periplasm to extracellular, encoded by LptD and LptE.
- O6 antigen x4 core oligosaccharide lipid A [periplasm] => Periplasmic lipid A binding protein [periplasm] + O6 antigen x4 core oligosaccharide lipid A [extracellular space]. O6 antigen  x4  core oligosaccharide lipid A transport  periplasm to extracellular, encoded by LptD and LptE.
- enterobacterial common antigen x4 core oligosaccharide lipid A [periplasm] => Periplasmic lipid A binding protein [periplasm] + (enterobacterial common antigen)x4 core oligosaccharide lipid A [extracellular space]. enterobacterial common antigen  x4  core oligosaccharide lipid A transport  periplasm to extracellular, encoded by LptD and LptE.
- 4 Amino 4 deoxy L arabinose modified core oligosaccharide lipid A [periplasm] => Periplasmic lipid A binding protein [periplasm] + 4-Amino-4-deoxy-L-arabinose modified core oligosaccharide lipid A [extracellular space]. arabinose modified core oligosaccharide lipid A transport via vector  periplasm to extracellular, encoded by LptD and LptE.
- Cold adapted KDO 2 lipid A [periplasm] => Periplasmic lipid A binding protein [periplasm] + Cold adapted KDO(2)-lipid (A) [extracellular space]. cold Lipid A transport via vector periplasm to extracellular, encoded by LptD and LptE.
- Undecaprenyl-diphospho-N-acetylmuramoyl-(N-acetylglucosamine)-L-ala-D-glu-meso-2,6-diaminopimeloyl-D-ala-D-ala [cytosol] => Undecaprenyl-diphospho-N-acetylmuramoyl-(N-acetylglucosamine)-L-ala-D-glu-meso-2,6-diaminopimeloyl-D-ala-D-ala [periplasm]. lipid II flippase, encoded by MurJ.
- Hydrogen peroxide [cytosol] + H+ [periplasm] + N4 Acetylaminobutanal [cytosol] + Ammonium [cytosol] => N Acetylputrescine [cytosol] + H2O [cytosol] + H+ [cytosol] + O2 [cytosol]. RXN-1, encoded by TynA.
- H2O [cytosol] + H+ [periplasm] + O2 [cytosol] + Serotonin [cytosol] => 5-Hydroxyindoleacetaldehyde [cytosol] + Hydrogen peroxide [cytosol] + H+ [cytosol] + Ammonium [cytosol]. RXN-10778, encoded by TynA.
- H2O [cytosol] + H+ [periplasm] + Norepinephrine [cytosol] + O2 [cytosol] => 3,4-Dihydroxymandelaldehyde [cytosol] + Hydrogen peroxide [cytosol] + H+ [cytosol] + Ammonium [cytosol]. RXN-10907, encoded by TynA.
- H2O [cytosol] + H+ [periplasm] + O2 [cytosol] + Tryptamine cytosol [cytosol] => Hydrogen peroxide [cytosol] + H+ [cytosol] + Indole 3 acetaldehyde [cytosol] + Ammonium [cytosol]. RXN-1401, encoded by TynA.
- 4-Hydroxyphenylacetate [cytosol] + FADH2 [cytosol] + H+ [cytosol] + O2 [cytosol] => 3-4-Dihydroxyphenylacetate [cytosol] + FAD [cytosol] + H2O [cytosol] + H+ [periplasm]. RXN-8505, encoded by locus_3025.

Genes: DsbA, DsbB, YhjD, MsbA, LptD, LptE, MurJ, TynA, locus_3025

Subsystem: Transport